Dbt, dihydrolipoamide branched chain transacylase E2 (Macaca mulatta)

Lipid-related gene in the LIPID MAPS Proteome Database (LMP012616). Gene ID 29611. UniProt Q99PU6.

Alternate names: lipoamide acyltransferase component of branched-chain alpha-keto acid dehydrogenase complex, mitochondrial;
Map Location: 2q41
Summary: a component of the branched-chain alpha-keto acid dehydrogenase complex; involved in the catabolism of the branched-chain amino acids, isoleucine, leucine, and valine [RGD, Feb 2006]
KEGG pathways: Leucine degradation, leucine => acetoacetate + acetyl-CoA; Metabolic pathways; Valine, leucine and isoleucine degradation
Reactome pathways: Branched-chain amino acid catabolism; Metabolism; Metabolism of amino acids and derivatives
GO function: transferase activity, transferring acyl groups (IEA)
GO component: mitochondrial nucleoid (IEA)
Domains: 2-oxo acid dehydrogenase, lipoyl-binding site; Biotin/lipoyl attachment; E3-binding domain; Lipoamide Acyltransferase; Single hybrid motif